One subsystem of Larocque2014 - Metabolic reconstruction of Clostridium difficile pathogenic strain 630 (iMLTC806cdf) (BioModels MODEL1409240004), a genome-scale metabolic model of Clostridioides difficile 630: 6 reactions.

1. trans-hexaprenyltranstransferase, EC 2.5.1.30
   isopentenyl diphosphate + all-trans-hexaprenyl diphosphate → all-trans-heptaprenyl diphosphate + diphosphate  (cytosol)

2. Lipoteichoic acid biosynthesis
   D-alanine + L-1-phosphatidyl-glycerol + glycerophosphoglycoglycerolipid ⇌ lipoteichoic acid  (cytosol)

3. UDP-N-acetyl-D-glucosamine:undecaprenyl-phosphate N-acetyl-D-glucosamine phosphotransferase, EC 2.7.8.33
   UDP-alpha-N-acetyl-D-glucosamine + ditrans,octacis-undecaprenyl phosphate → uridine-5'-phosphate + undecaprenyl-N-acetyl-alpha-D-glucosaminyl-pyrophosphate  (cytosol)

4. N-acetylglucosaminyldiphosphoundecaprenol N-acetyl-beta-D-mannosaminyltransferase, EC 2.4.1.187
   UDP-N-acetyl-D-mannosamine + undecaprenyl-N-acetyl-alpha-D-glucosaminyl-pyrophosphate → UDP + N-acetyl-beta-D-mannosaminyl-1,4-N-acetyl-D-glucosaminyldiphosphoundecaprenol  (cytosol)

5. CDPglycerol:poly(glycerophosphate) glycerophosphotransferase, EC 2.7.8.-
   CDP-glycerol + N-acetyl-beta-D-mannosaminyl-1,4-N-acetyl-D-glucosaminyldiphosphoundecaprenol → CMP + teichoic acid  (cytosol)

6. lysyltransferase, EC 2.3.2.3
   L-1-phosphatidyl-glycerol + L-lysine ⇌ H2O + 3-phosphatidyl-1'-(3'-O-L-lysyl)glycerol  (cytosol)

Subsystem: Teichoic acid biosynthesis